Organism: Homo sapiens
Category: Metabolite Pathway / Metabolic

Proteins
Solute carrier organic anion transporter family member 1B1 (SLCO1B1, Q9Y6L6)

Compounds and other labels in the diagram
Liver; Sodium

Summary
Sodium tartrate is a drug that is not metabolized by the human body as determined by current research and biotransformer analysis. Sodium tartrate passes through the liver and is then excreted from the body mainly through the kidney.

References
PMID 29126136, PMID 10358072, PMID 10601278, PMID 10644574

Pathway: Sodium tartrate Drug Metabolism (SMP0130540, PW132208)